Mpo: innate immunity interactions
Curated in InnateDB. Organism: Mus musculus.

Cebpa interacts with Mpo (physical association; Mpo dna). unspecified method, PMID 8112462; chromatin immunoprecipitation assay, T cell, T-lymphocyte cell line, PMID 18363963